Ligand: UNC5A
Organism: Homo sapiens
Protein name: Netrin receptor UNC5A

Receptors in cell-cell communication lists:
1. ADGRL3 (Adhesion G protein-coupled receptor L3): listed by CellChatDB v2, CellPhoneDB v5; ADGRL signalling; cell-cell contact; receptor-receptor; PMID 25728924, 34022279, 27091502, 35907405
2. FLRT1 (Leucine-rich repeat transmembrane protein FLRT1): listed by ConnectomeDB2025; inferred from the human pair; PMID 26633812
3. FLRT2 (Leucine-rich repeat transmembrane protein FLRT2): listed by ConnectomeDB2025; most lists have ligand and receptor the other way round; inferred from the human pair; PMID 26633812
4. FLRT3 (Leucine-rich repeat transmembrane protein FLRT3): listed by ConnectomeDB2025; inferred from the human pair; PMID 26633812